Reaction: CDP-1,2-diacyl-sn-glycerol(16:0/16:0) + myo-inositol = Phosphatidylinositol(16:0/16:0) + CMP
Not balanced or not checked.

The same reaction in each source database:
- BiGG: CMP C9H12N3O8P + H+ + Phosphatidylinositol(16:0/16:0) = Myo-Inositol + CDP-1,2-diacyl-sn-glycerol(16:0/16:0)

Names: CDP-diacylglycerol: myo-inositol 3-phosphatidyl transferase (16:0/16:0)

Source identifiers: BiGG CDIPT_PALM_PALM_c
MetaNetX MNXR155091
